MK-0524
Homo sapiens, Comparative Toxicogenomics Database, MeSH C518174

Interactions in context:
- CYP2C9 protein results in increased metabolism of MK-0524 (PMID 17132765)
- CYP3A4 protein results in increased metabolism of MK-0524 (PMID 17132765)
- MK-0524 binds to and results in decreased activity of PTGDR protein (PMID 17132765, 17392721, 17431030)
- [MK-0524 binds to and results in decreased activity of PTGDR protein] which results in decreased susceptibility to Niacin (PMID 17392721)
- UGT1A1 protein results in increased glucuronidation of MK-0524 (PMID 17132765)
- UGT1A3 protein results in increased glucuronidation of MK-0524 (PMID 17132765)
- UGT1A9 protein results in increased glucuronidation of MK-0524 (PMID 17132765)
- UGT2B7 protein results in increased glucuronidation of MK-0524 (PMID 17132765)
